enabled by QRI7 Scer
GO-CAM causal activity model. Organism: Saccharomyces cerevisiae S288C.

Activities:
1. nucleotidase activity, enabled by QRI7 [direct assay: PMID 36416748]
   input: ADP [PMID 36416748]; GDP [PMID 36416748]

Gene products: QRI7